Lipid Metabolism:Glycerophospholipid metabolism (Cardiolipin) in an organism that the file does not name
Subsystem of OptFlux repository model iCY1106, a genome-scale metabolic model of an organism that the file does not name. It holds 3 reactions and 3 genes.

reaction | equation | compartment | EC | gene rule | PMID
MAL1232: CDP-diacylglycerol-glycerol-3-phosphate 3-phosphatidyltransferase | glycerol 3-phosphate + cdpdiacylglycerol → 2 H+ + Phosphatidylglycerophosphate + cytidine-5'-monophosphate | mitochondrion | 2.7.8.5 | MA-210-19 | -
MAL1233: cardiolipin synthase | cdpdiacylglycerol + phosphatidylglycerol → cytidine-5'-monophosphate + cardiolipin | mitochondrion | 2.7.8.- | MA-055-279 | -
MAL1234: monolysocardiolipin acyltransferase | acyl-coa + monolysocardiolipin ⇌ 4 H+ + CoA + cardiolipin | cytoplasm | 2.3.1.- | MA-095-2 | -

Genes: MA-210-19, MA-055-279, MA-095-2